# Edoxaban
KEGG drug group DG01398

Class:
* Blood modifier agent
* DG01950  Antithrombotic agent
* DG01662  Factor Xa inhibitor
* DG03320  Direct oral anticoagulant (DOAC)
* Transporter substrate
* DG01665  ABCB1 substrate

Members:
* D09710  Edoxaban (USAN/INN)
* D09546  Edoxaban tosilate hydrate (JAN)  <JP/US>
* D11568  Edoxaban tosylate (USAN)

Comment:
* ATC code: B01AF03
